Organism: Arabidopsis thaliana
Source: PlantGSEA

Genes (56):
ABCG1 ACS5 AHL20 ARF18 AT1G26290 AT1G34630 AT1G44830 AT1G60060 AT1G70270 AT1G77200 AT2G26440 AT2G32430 AT2G34020 AT3G18530 AT4G11610 AT4G13790 AT4G16670 AT4G35720 AT4G36010 AT5G01320 AT5G01790 AT5G02540 AT5G02580 AT5G57760 bbx23
bZIP3 bZIP52 CKX5 CML43 CYP96A5 CYS2 DYL1 EDF3 FHL FHY1 FP6 GATL10 GH9C3 GRF2 GRF7 HB-2 HB52 IAA19 IAA29 MYB10 MYB51 PIL2 RABA3 SAUR9 SNRK2.5
ST2A TCP15 WAG1 WAG2 XTH15 XTH33

Set: LEIVAR_SSTF-C7_WT-R1-WT-RC-PIFQ-D/WT-D_DN
Repressed SSTF Class 7 genes that are Repressed in WT-R1, WT-Rc and/or pifq-D relative to WT-D. (Dataset4 PubmedID:19920208)
Collection: Literature
